Candidate Homo sapiens genes, from OCR of the figure and alias matching: SMAD3, CTNNB1, CDK6, CDK4, CDC25A

Caption: Schematic presentation of mechanisms leading to cell cycle deregulation in growth plate dtd chondrocytes. Wnt canonical pathway activation and TGF-β activation through Smad3 lead to the stabilization of β-catenin resulting in cyclin D (Ccnd) and Cdk6 increase expression pointing to an activation of cell cycle progression in dtd mice. However the Ccnd–Cdk complex, in spite of its up-regulation, is not able to phosphorylate p130; weak p130 phosphorylation prevents E2f release from the pocket protein. This step, which is crucial to activate transcription of target genes involved in cell cycle progression (Cdc25a, Ccne, and Ccna), explains cell cycle deregulation in the G1 phase of dtd chondrocytes. Arrows pointing up or down indicate gene/protein up- or down-regulation in dtd mice, respectively.
Paper: Altered Signaling in the G1 Phase Deregulates Chondrocyte Growth in a Mouse Model With Proteoglycan Undersulfation. Fabio De Leonardis, et al. J Cell Biochem. 2014 Oct;115(10):1779-1786. PMC4262066, F3
Pathway figure: Schematic presentation of mechanisms leading to cell cycle deregulation in growth plate dtd chondrocytes
